ca5a (ZFIN:ZDB-GENE-080220-57)
GO-CAM causal activity model. Organism: Danio rerio.

Annotated activities:
- ca5a acts causally upstream of or within monoatomic ion homeostasis [PMID 22745834]